Organism: Homo sapiens

Receptors in cell-cell communication lists:
- NMUR1 (Neuromedin-U receptor 1): listed by Baccin 2019 (via LIANA), CellChatDB (via LIANA), CellChatDB v2, CellPhoneDB (via LIANA), CellPhoneDB v5, CellTalkDB, Cellinker (via LIANA), ConnectomeDB2025, Guide to Pharmacology (via LIANA), LIANA consensus, LRdb, NicheNet v1, NicheNet v2, OmniPath ligrecextra, Pavlicev 2017, Ramilowski 2015, connectomeDB2020, iTALK; NMU signalling; secreted signaling; Signaling by Neuromedin; ligand-receptor; secreted ligand; literature supported; stimulation; PMID 29288685, 15635449, 35440625
- NMUR2 (Neuromedin-U receptor 2): listed by Baccin 2019 (via LIANA), CellChatDB (via LIANA), CellChatDB v2, CellPhoneDB (via LIANA), CellPhoneDB v5, CellTalkDB, Cellinker (via LIANA), ConnectomeDB2025, Guide to Pharmacology (via LIANA), LIANA consensus, LRdb, NicheNet v1, NicheNet v2, OmniPath ligrecextra, Pavlicev 2017, Ramilowski 2015, connectomeDB2020, iTALK; NMU signalling; secreted signaling; Signaling by Neuromedin; ligand-receptor; secreted ligand; literature supported; stimulation; PMID 29288685, 15635449, 35440625
- MTNR1A (Melatonin receptor type 1A): listed by CellTalkDB, LIANA consensus, LRdb, NicheNet v1, NicheNet v2, OmniPath ligrecextra; predicted; PMID 32196115
- ADRA2A (Alpha-2A adrenergic receptor): listed by CellTalkDB, LIANA consensus, LRdb, NicheNet v2, OmniPath ligrecextra; PMID 32196115
- GRM7 (Metabotropic glutamate receptor 7): listed by CellTalkDB, LIANA consensus, LRdb, NicheNet v2, OmniPath ligrecextra; PMID 32196115
- ACKR3 (Atypical chemokine receptor 3): listed by NicheNet v1; predicted
- AGTR1 (Type-1 angiotensin II receptor): listed by NicheNet v1; predicted
- AGTR2 (Type-2 angiotensin II receptor): listed by NicheNet v1; predicted
- APLNR (Apelin receptor): listed by NicheNet v1; predicted
- AVPR1A (Vasopressin V1a receptor): listed by NicheNet v1; predicted
- AVPR1B (Vasopressin V1b receptor): listed by NicheNet v1; predicted
- BDKRB1 (B1 bradykinin receptor): listed by NicheNet v1; predicted
- BDKRB2 (B2 bradykinin receptor): listed by NicheNet v1; predicted
- C3AR1 (C3a anaphylatoxin chemotactic receptor): listed by NicheNet v1; predicted
- C5AR1 (C5a anaphylatoxin chemotactic receptor 1): listed by NicheNet v1; predicted
- CCKAR (Cholecystokinin receptor type A): listed by NicheNet v1; predicted
- CCKBR (Gastrin/cholecystokinin type B receptor): listed by NicheNet v1; predicted
- CCR1 (C-C chemokine receptor type 1): listed by NicheNet v1; predicted
- CCR10 (C-C chemokine receptor type 10): listed by NicheNet v1; predicted
- CCR2 (C-C chemokine receptor type 2): listed by NicheNet v1; predicted
- CCR3 (C-C chemokine receptor type 3): listed by NicheNet v1; predicted
- CCR4 (C-C chemokine receptor type 4): listed by NicheNet v1; predicted
- CCR5 (C-C chemokine receptor type 5): listed by NicheNet v1; predicted
- CCR6 (C-C chemokine receptor type 6): listed by NicheNet v1; predicted
- CCR7 (C-C chemokine receptor type 7): listed by NicheNet v1; predicted
- CCR8 (C-C chemokine receptor type 8): listed by NicheNet v1; predicted
- CCR9 (C-C chemokine receptor type 9): listed by NicheNet v1; predicted
- CXCR1 (C-X-C chemokine receptor type 1): listed by NicheNet v1; predicted
- CXCR2 (C-X-C chemokine receptor type 2): listed by NicheNet v1; predicted
- CXCR3 (C-X-C chemokine receptor type 3): listed by NicheNet v1; predicted
- CXCR4 (C-X-C chemokine receptor type 4): listed by NicheNet v1; predicted
- CXCR5 (C-X-C chemokine receptor type 5): listed by NicheNet v1; predicted
- CXCR6 (C-X-C chemokine receptor type 6): listed by NicheNet v1; predicted
- EDNRA (Endothelin-1 receptor): listed by NicheNet v1; predicted
- EDNRB (Endothelin receptor type B): listed by NicheNet v1; predicted
- F2R (Proteinase-activated receptor 1): listed by NicheNet v1; predicted
- F2RL1 (Proteinase-activated receptor 2): listed by NicheNet v1; predicted
- F2RL2 (Proteinase-activated receptor 3): listed by NicheNet v1; predicted
- F2RL3 (Proteinase-activated receptor 4): listed by NicheNet v1; predicted
- FPR1 (N-formyl peptide receptor 1): listed by NicheNet v1; predicted
- FPR2 (N-formyl peptide receptor 2): listed by NicheNet v1; predicted
- GALR1 (Galanin receptor type 1): listed by NicheNet v1; predicted
- GALR2 (Galanin receptor type 2): listed by NicheNet v1; predicted
- GALR3 (Galanin receptor type 3): listed by NicheNet v1; predicted
- GCGR (Glucagon receptor): listed by NicheNet v1; predicted
- GHSR (Growth hormone secretagogue receptor type 1): listed by NicheNet v1; predicted
- GNRHR (Gonadotropin-releasing hormone receptor): listed by NicheNet v1; predicted
- GRM4 (Metabotropic glutamate receptor 4): listed by NicheNet v1; predicted
- GRPR (Gastrin-releasing peptide receptor): listed by NicheNet v1; predicted
- HCRTR1 (Orexin/Hypocretin receptor type 1): listed by NicheNet v1; predicted
- HCRTR2 (Orexin receptor type 2): listed by NicheNet v1; predicted
- HRH1 (Histamine H1 receptor): listed by NicheNet v1; predicted
- HRH3 (Histamine H3 receptor): listed by NicheNet v1; predicted
- HRH4 (Histamine H4 receptor): listed by NicheNet v1; predicted
- HTR1A (5-hydroxytryptamine receptor 1A): listed by NicheNet v1; predicted
- HTR1B (5-hydroxytryptamine receptor 1B): listed by NicheNet v1; predicted
- HTR1D (5-hydroxytryptamine receptor 1D): listed by NicheNet v1; predicted
- HTR1F (5-hydroxytryptamine receptor 1F): listed by NicheNet v1; predicted
- HTR2A (5-hydroxytryptamine receptor 2A): listed by NicheNet v1; predicted
- HTR2B (5-hydroxytryptamine receptor 2B): listed by NicheNet v1; predicted
- HTR2C (5-hydroxytryptamine receptor 2C): listed by NicheNet v1; predicted
- HTR5A (5-hydroxytryptamine receptor 5A): listed by NicheNet v1; predicted
- KISS1R (KiSS-1 receptor): listed by NicheNet v1; predicted
- LPAR1 (Lysophosphatidic acid receptor 1): listed by NicheNet v1; predicted
- LPAR2 (Lysophosphatidic acid receptor 2): listed by NicheNet v1; predicted
- LPAR4 (Lysophosphatidic acid receptor 4): listed by NicheNet v1; predicted
- MCHR1 (Melanin-concentrating hormone receptor 1): listed by NicheNet v1; predicted
- MTNR1B (Melatonin receptor type 1B): listed by NicheNet v1; predicted
- NMBR (Neuromedin-B receptor): listed by NicheNet v1; predicted
- NPBWR1 (Neuropeptides B/W receptor type 1): listed by NicheNet v1; predicted
- NPFFR1 (Neuropeptide FF receptor 1): listed by NicheNet v1; predicted
- NPFFR2 (Neuropeptide FF receptor 2): listed by NicheNet v1; predicted
- NPSR1 (Neuropeptide S receptor): listed by NicheNet v1; predicted
- NPY1R (Neuropeptide Y receptor type 1): listed by NicheNet v1; predicted
- NPY2R (Neuropeptide Y receptor type 2): listed by NicheNet v1; predicted
- NPY4R (Neuropeptide Y receptor type 4): listed by NicheNet v1; predicted
- NPY5R (Neuropeptide Y receptor type 5): listed by NicheNet v1; predicted
- NTSR1 (Neurotensin receptor type 1): listed by NicheNet v1; predicted
- NTSR2 (Neurotensin receptor type 2): listed by NicheNet v1; predicted
- OPRD1 (Delta-type opioid receptor): listed by NicheNet v1; predicted
- OPRK1 (Kappa-type opioid receptor): listed by NicheNet v1; predicted
- OPRL1 (Nociceptin receptor): listed by NicheNet v1; predicted
- OPRM1 (Mu-type opioid receptor): listed by NicheNet v1; predicted
- OXTR (Oxytocin receptor): listed by NicheNet v1; predicted
- P2RY14 (P2Y purinoceptor 14): listed by NicheNet v1; predicted
- PROKR1 (Prokineticin receptor 1): listed by NicheNet v1; predicted
- PROKR2 (Prokineticin receptor 2): listed by NicheNet v1; predicted
- PTGDR2 (Prostaglandin D2 receptor 2): listed by NicheNet v1; predicted
- QRFPR (Pyroglutamylated RF-amide peptide receptor): listed by NicheNet v1; predicted
- RXFP3 (Relaxin-3 receptor 1): listed by NicheNet v1; predicted
- RXFP4 (Relaxin-3 receptor 2): listed by NicheNet v1; predicted
- SSTR1 (Somatostatin receptor type 1): listed by NicheNet v1; predicted
- SSTR2 (Somatostatin receptor type 2): listed by NicheNet v1; predicted
- SSTR3 (Somatostatin receptor type 3): listed by NicheNet v1; predicted
- SSTR4 (Somatostatin receptor type 4): listed by NicheNet v1; predicted
- SSTR5 (Somatostatin receptor type 5): listed by NicheNet v1; predicted
- TACR1 (Substance-P receptor): listed by NicheNet v1; predicted
- TACR2 (Substance-K receptor): listed by NicheNet v1; predicted
- TACR3 (Neuromedin-K receptor): listed by NicheNet v1; predicted
- TRHR (Thyrotropin-releasing hormone receptor): listed by NicheNet v1; predicted
- UTS2R (Urotensin-2 receptor): listed by NicheNet v1; predicted
- XCR1 (Chemokine XC receptor 1): listed by NicheNet v1; predicted

Ligand: NMS
Protein name: Neuromedin-S